MNXR176129: RXN-11675.c

Reaction: malonyl-CoA (MNXM1106093) + 3 H(+) (MNXM1) + (9Z,12Z)-octadecadienoyl-CoA (MNXM735506) + 2 NADPH (MNXM738702) = (11Z,14Z)-eicosadienoyl-CoA (MNXM1371294) + CO2 (MNXM13) + 2 NADP(+) (MNXM5) + CoA (MNXM727276) + H2O (WATER)
Mass and charge balanced.
Compounds:
- malonyl-CoA (MNXM1106093; chebi:57384), C24H33N7O19P3S, charge -5, SMILES CC(C)(COP(=O)([O-])OP(=O)([O-])OC[C@H]1O[C@@H](N2C=NC3=C2N=CN=C3N)[C@H](O)[C@@H]1OP(=O)([O-])[O-])[C@@H](O)C(=O)NCCC(=O)NCCSC(=O)CC(=O)[O-]
- H(+) (MNXM1; mnx:PROTON), H, charge 1, SMILES [H+]
- (9Z,12Z)-octadecadienoyl-CoA (MNXM735506; chebi:57383), C39H62N7O17P3S, charge -4, SMILES CCCCC/C=C\C/C=C\CCCCCCCC(=O)SCCNC(=O)CCNC(=O)[C@H](O)C(C)(C)COP(=O)([O-])OP(=O)([O-])OC[C@H]1O[C@@H](N2C=NC3=C2N=CN=C3N)[C@H](O)[C@@H]1OP(=O)([O-])[O-]
- NADPH (MNXM738702; chebi:57783), C21H26N7O17P3, charge -4, SMILES NC(=O)C1=CN([C@@H]2O[C@H](COP(=O)([O-])OP(=O)([O-])OC[C@H]3O[C@@H](N4C=NC5=C4N=CN=C5N)[C@H](OP(=O)([O-])[O-])[C@@H]3O)[C@@H](O)[C@H]2O)C=CC1
- (11Z,14Z)-eicosadienoyl-CoA (MNXM1371294; chebi:76410), C41H66N7O17P3S, charge -4, SMILES CCCCC/C=C\C/C=C\CCCCCCCCCC(=O)SCCNC(=O)CCNC(=O)[C@H](O)C(C)(C)COP(=O)([O-])OP(=O)([O-])OC[C@H]1O[C@@H](N2C=NC3=C2N=CN=C3N)[C@H](O)[C@@H]1OP(=O)([O-])[O-]
- CO2 (MNXM13; chebi:16526), CO2, charge 0, SMILES O=C=O
- NADP(+) (MNXM5; chebi:58349), C21H25N7O17P3, charge -3, SMILES NC(=O)C1=CC=C[N+]([C@@H]2O[C@H](COP(=O)([O-])OP(=O)([O-])OC[C@H]3O[C@@H](N4C=NC5=C4N=CN=C5N)[C@H](OP(=O)([O-])[O-])[C@@H]3O)[C@@H](O)[C@H]2O)=C1
- CoA (MNXM727276; chebi:57287), C21H32N7O16P3S, charge -4, SMILES CC(C)(COP(=O)([O-])OP(=O)([O-])OC[C@H]1O[C@@H](N2C=NC3=C2N=CN=C3N)[C@H](O)[C@@H]1OP(=O)([O-])[O-])[C@@H](O)C(=O)NCCC(=O)NCCS
- H2O (WATER; mnx:WATER), H2O, charge 0, SMILES [H]O[H]
EC numbers: 2.3.1.119 (Transferred entry: 1.1.1.330, 1.3.1.93, 2.3.1.199 and 4.2.1.134)

The same reaction in each source database:
- ModelSEED rxn22043 (RXN-11675.c): 2 NADPH + 3 H+ + Malonyl-CoA + Linoleoyl-CoA = H2O + 2 NADP + CoA + CO2 + (11Z,14Z)-Icosadienoyl-CoA
